Compound: (S)-Piperidine-2-carboxamide
KEGG compound C19809

[Properties]
Formula: C6H12N2O
Exact mass: 128.095
Mol weight: 128.1723

[Reactions]
(S)-Piperidine-2-carboxamide + H2O <=> L-Pipecolate + Ammonia (R09680, EC 3.5.1.101)

[Cross-references]
PubChem: 135626276
ChEBI: 176922
